Organism: Saccharomyces cerevisiae S288C
EC: 2.4.1.109
Location: Endoplasmic reticulum membrane; Multi-pass membrane protein
General function: Involved in mannosyltransferase activity
Specific function: Transfers mannose from Dol-P-mannose to Ser or Thr residues on proteins

## Reactions
dolichyl D-mannosyl phosphate => dolichyl phosphate + hydron + mannan

## Pathways
O-Mannosyl glycan biosynthesis (ec00514)

## Metabolites
dolichyl D-mannosyl phosphate

## Gene Ontology
Component: cell part; membrane
Function: catalytic activity; transferase activity; transferase activity, transferring glycosyl groups; transferase activity, transferring hexosyl groups; mannosyltransferase activity
Process: metabolic process; macromolecule metabolic process; macromolecule modification; protein modification process; protein amino acid glycosylation; protein amino acid O-linked glycosylation

## References
PMID 8585318, PMID 8896266, PMID 9169874, PMID 14562106, PMID 16847258

Protein: Dolichyl-phosphate-mannose--protein mannosyltransferase 3 (PMT3, YOR321W, UniProt P47190)